Organism: Homo sapiens
EC: 2.7.7.43
Copies in the complex: 4

## Function
Catalyzes the activation of N-acetylneuraminic acid (NeuNAc) to cytidine 5'-monophosphate N-acetylneuraminic acid (CMP-NeuNAc), a substrate required for the addition of sialic acid. Has some activity toward NeuNAc, N-glycolylneuraminic acid (Neu5Gc) or 2-keto-3-deoxy-D-glycero-D-galacto-nononic acid (KDN).

## Reactions catalysed
N-Acetylneuraminic acid + Cytidine triphosphate <=> Cytidine monophosphate N-acetylneuraminic acid + Pyrophosphate

Enzyme or complex: N-acylneuraminate cytidylyltransferase (CMAS, UniProt Q8NFW8)